# Lysine regulon

Organism: Clostridium scindens ATCC 35704
Source: RegPrecise 3
Regulator type: RNA regulatory element
Size: 1 genes in 1 operons
Method: comparative genomics reconstruction; positions are relative to the first gene's start codon

Regulated operons:
Operon lysW
  Element: TGGACTTGATAGAGG... at -204 (score 78.2)
  lysW (CLOSCI_01581): Predicted lysine transporter, NhaC family

Biological process: Lysine biosynthesis
Effector: Lysine
Regulator family: RF00168
Regulog: Lysine - Clostridiaceae
